Type: protein
Organism: Homo sapiens

Targets:
1. [this protein] up-regulates the quantity of all-trans-retinyl ester (small molecule) by chemical modification. PMID 18093970
2. [this protein] down-regulates the quantity of retinol (small molecule) by chemical modification. PMID 18093970

Regulator: LRAT
Identifier: O95237
Protein name: Lecithin retinol acyltransferase